Organism: Homo sapiens
Category: Metabolite Pathway / Metabolic

Summary
Amylase enzymes secreted in saliva by the parotid gland and in the small intestine play an important role in initiating starch digestion. The products of starch digestion are but not limited to maltotriose, maltose, limit dextrin, and glucose. The action of enterocytes of the small intestine microvilli further break down limit dextrins and disaccharides into monosaccharides: glucose, galactose, and fructose. Once released from starch or once ingested, sucrose can be degraded into beta-D-fructose and alpha-D-glucose via lysosomal alpha-glucosidase or sucrose-isomaltase. Beta-D-fructose can be converted to beta-D-fructose-6-phosphate by glucokinase and then to alpha-D-glucose-6-phosphate by the action of glucose phosphate isomerase. Phosphoglucomutase 1 can then act on alpha-D-glucose-6-phosphate (G6P) to generate alpha-D-glucose-1-phosphate. Alpha-D-glucose-1-phosphate (G6P) has several possible fates. It can enter into gluconeogenesis, glycolysis or the nucleotide sugar metabolism pathway. UDP-glucose pyrophosphorylase 2 can convert alpha-D-glucose-1-phosphate into UDP-glucose, which can then be converted to UDP-xylose or UDP-glucuronate and, eventually to glucuronate. UDP-glucose can also serve as a precursor to the synthesis of glycogen via glycogen synthase. Glycogen is an analogue of amylopectin (“plant starch”) and acts as a secondary short-term energy storage for animal cells. It’s formed primarily in liver and muscle tissues, but is also formed at secondary sites such as the central nervous system and the stomach. In both cases it exists as free granules in the cytosol. Glycogen is a crucial element of the glucose cycle as another enzyme, glycogen phosphorylase, cleaves off glycogen from the nonreducing ends of a chain to producer glucose-1-phosphate monomers. From there, the glucose-1-phosphate monomers have three possible fates: (1) enter the glycolysis pathway as glucose-6—phosphate (G6P) to generate energy, (2) enter the pentose phosphate pathway to produce NADPH and pentose sugar, or (3) enter the gluconeogenesis pathway by being dephosphorylated into glucose in liver or kidney tissues. To initiate the process of glycogen chain-lengthening, glycogenin is required because glycogen synthase can only add to existing chains. This action is subsequently followed by the action of glycogen synthase which catalyzes the formation of polymers of UDP-glucose connected by (α1→4) glycosidic bonds to form a glycogen chain. Importantly, amylo (α1→4) to (α1→6) transglycosylase catalyzes glycogen branch formation via the transfer of 6-7 glucose residues from a nonreducing end with greater than 11 residues to the C-6 OH- group in the interior of a glycogen molecule.

Steps
1. Transport: D-Maltose [Extracellular Space] => D-Maltose [Cytosol]
2. D-Maltose => 2 α-D-Glucose; catalysed by Glycogen debranching enzyme (AGL); in Cytosol
3. Transport: α-D-Glucose [Extracellular Space] => α-D-Glucose [Cytosol]
4. 4 α-D-Glucose => Glycogen; catalysed by Maltase-glucoamylase, intestinal (MGAM); in Extracellular Space
5. Transport: Glycogen [Extracellular Space] => Glycogen [Cytosol]
6. Phosphate + Glycogen => Amylose + Glucose 1-phosphate; catalysed by Glycogen phosphorylase, liver form (PYGL); EC 2.4.1.1; in Cytosol
7. Glucose 1-phosphate + Glyceric acid 1,3-biphosphate => α-D-Glucose 1,6-bisphosphate + 3-Phosphoglyceric acid; catalysed by Glucose 1,6-bisphosphate synthase (PGM2L1); EC 2.7.1.106; in Cytosol
8. Amylose => Glycogen; catalysed by 1,4-alpha-glucan-branching enzyme (GBE1); EC 2.4.1.18; in Cytosol
9. Glycogen => Dextrin; catalysed by Alpha-amylase 1 (AMY1A); EC 3.2.1.1; in Extracellular Space
10. Dextrin => 3 α-D-Glucose; catalysed by Maltase-glucoamylase, intestinal (MGAM); in Extracellular Space
11. Adenosine triphosphate + α-D-Glucose => Glucose 6-phosphate + Adenosine diphosphate; catalysed by Glucokinase (GCK); EC 2.7.1.2; in Cytosol
12. 4 Amylose => Glycogen + 2 α-D-Glucose; catalysed by Glycogen debranching enzyme (AGL); in Cytosol
13. Glucose 1-phosphate + Uridine triphosphate => Pyrophosphate + Uridine diphosphate glucose; catalysed by UTP--glucose-1-phosphate uridylyltransferase (UGP2); EC 2.7.7.9; in Cytosol
14. Uridine diphosphate glucose => Glucose 1-phosphate; catalysed by Phosphoglucomutase-1 (PGM1); EC 5.4.2.2; in Cell Membrane
15. Glucose 1-phosphate <=> Glucose 6-phosphate; catalysed by Phosphoglucomutase-1 (PGM1); EC 5.4.2.2; in Cytosol
16. Uridine diphosphate glucose => Amylose + Uridine 5'-diphosphate; catalysed by Glycogen [starch] synthase, liver (GYS2); EC 2.4.1.11; in Cytosol
17. 2 NAD + Uridine diphosphate glucose + Water => 2 NADH + Uridine diphosphate glucuronic acid; catalysed by UDP-glucose 6-dehydrogenase (UGDH); EC 1.1.1.22; in Cytosol
18. Uridine diphosphate glucuronic acid => Isovalerylglucuronide + Uridine 5'-diphosphate; catalysed by UDP-glucuronosyltransferase 2B11 (UGT2B11); EC 2.4.1.17; in Endoplasmic Reticulum
19. Water + Isovalerylglucuronide => D-Glucuronic acid + Alcohol; catalysed by Beta-glucuronidase (GUSB); EC 3.2.1.31; in Lysosome
20. D-Maltose => 2 α-D-Glucose; catalysed by Maltase-glucoamylase, intestinal (MGAM); in Cytosol
21. Sucrose + Water => D-Fructose + α-D-Glucose; catalysed by Sucrase-isomaltase, intestinal (SI); in Cytosol
22. Transport: D-Fructose [Extracellular Space] => D-Fructose [Cytosol]
23. D-Fructose + Adenosine triphosphate => Adenosine diphosphate + β-D-Fructose 6-phosphate; catalysed by Hexokinase-2 (HK2); EC 2.7.1.1; in Cytosol
24. β-D-Fructose 6-phosphate <=> Glucose 6-phosphate; catalysed by Glucose-6-phosphate isomerase (GPI); EC 5.3.1.9; in Cytosol

Linked pathways
Glycolysis (SMP0000040) via Glucose 6-phosphate; Gluconeogenesis (SMP0000128) via Glucose 6-phosphate

Proteins
Glucose 1,6-bisphosphate synthase (PGM2L1, Q6PCE3); Sucrase-isomaltase, intestinal (SI, P14410); UDP-glucuronosyltransferase 2B11 (UGT2B11, O75310); Glycogen debranching enzyme (AGL, P35573); Glycogen phosphorylase, liver form (PYGL, P06737); Beta-glucuronidase (GUSB, P08236); Hexokinase-2 (HK2, P52789); Glucokinase (GCK, P35557); Glucose-6-phosphate isomerase (GPI, P06744); Alpha-amylase 1 (AMY1A, P04745); UDP-glucose 6-dehydrogenase (UGDH, O60701); 1,4-alpha-glucan-branching enzyme (GBE1, Q04446); UTP--glucose-1-phosphate uridylyltransferase (UGP2, Q16851); Maltase-glucoamylase, intestinal (MGAM, O43451); Glycogen [starch] synthase, liver (GYS2, P54840); Phosphoglucomutase-1 (PGM1, P36871)

Metabolites
3-Phosphoglyceric acid; Adenosine diphosphate; Adenosine triphosphate; Alcohol; Amylose; D-Fructose; D-Glucuronic acid; D-Maltose; Dextrin; Glucose 1-phosphate; Glucose 6-phosphate; Glyceric acid 1,3-biphosphate; Glycogen; Isovalerylglucuronide; NAD; NADH; Phosphate; Pyrophosphate; Sucrose; Uridine 5'-diphosphate; Uridine diphosphate glucose; Uridine diphosphate glucuronic acid; Uridine triphosphate; Water; α-D-Glucose; α-D-Glucose 1,6-bisphosphate; β-D-Fructose 6-phosphate

References
PMID 22248338, PMID 23185017, PMID 8250948, PMID 8786021, PMID 2387591, PMID 10727272, PMID 14702039, PMID 1354840, PMID 1871135

Pathway: Starch and Sucrose Metabolism (SMP0000058, PW000150)